# DIP-lambda
Organism: Drosophila melanogaster

Receptors in cell-cell communication lists:
- dpr10: listed by FlyPhoneDB2; other; high rank; annotation
- dpr6: listed by FlyPhoneDB2; other; high rank; annotation
- dpr8: listed by FlyPhoneDB2; other; high rank; annotation
- dpr9: listed by FlyPhoneDB2; other; high rank; annotation